Scp2: innate immunity interactions
Curated in InnateDB. Organism: Mus musculus.

Scp2 interacts with Stat3 (physical association; Scp2 dna). chromatin immunoprecipitation assays, pituitary gland tumor cell line, PMID 18927629